An enzyme

## Reaction
* malonate + H+ + Na+[side 1] = acetate + CO2 + Na+[side 2]

## Substrates
* malonate; H+; Na+[side 1]

## Products
* acetate; CO2; Na+[side 2]

This enzyme is biotin-dependent malonate decarboxylase.
EC 7.2.4.4
Class: Translocases > Catalysing the translocation of inorganic cations > Linked to decarboxylation
Systematic name: malonate carboxy-lyase (biotin-dependent)
Also called: malonate decarboxylase (with biotin); malonate decarboxylase (ambiguous)

## Comment
* Two types of malonate decarboxylase are currently known, both of which form multienzyme complexes. The enzyme described here is a membrane-bound biotin-dependent, Na+-translocating enzyme [6]. The other type is a biotin-independent cytosolic protein (cf. EC 4.1.1.88, biotin-independent malonate decarboxylase). As free malonate is chemically rather inert, it has to be activated prior to decarboxylation. Both enzymes achieve this by exchanging malonate with an acetyl group bound to an acyl-carrier protiein (ACP), to form malonyl-ACP and acetate, with subsequent decarboxylation regenerating the acetyl-bound form of the enzyme. The ACP subunit of both enzymes differs from that found in fatty-acid biosynthesis by having phosphopantethine attached to a serine side-chain as 2-(5-triphosphoribosyl)-3-dephospho-CoA rather than as phosphopantetheine 4'-phosphate. In the anaerobic bacterium Malonomonas rubra, the components of the multienzyme complex/enzymes involved in carrying out the reactions of this enzyme are as follows: MadA (EC 2.3.1.187, acetyl-S-ACP:malonate ACP transferase), MadB (EC 7.2.4.1, carboxybiotin decarboxylase), MadC/MadD (EC 2.1.3.10, malonyl-S-ACP:biotin-protein carboxyltransferase) and MadH (EC 6.2.1.35, acetate---[acyl-carrier protein] ligase). Two other components that are involved are MadE, the acyl-carrier protein and MadF, the biotin protein. The carboxy group is lost with retention of configuration [5].

## History
* EC 7.2.4.4 created 2008 as EC 4.1.1.89, transferred 2018 to EC 7.2.4.4

## References
* Hilbi H et al. Malonate decarboxylase of Malonomonas rubra, a novel type of biotin-containing acetyl enzyme. Eur J Biochem 207:117-23 (1992) PMID:1628643
* Hilbi H and Dimroth P. Purification and characterization of a cytoplasmic enzyme component of the Na+-activated malonate decarboxylase system of Malonomonas rubra: acetyl-S-acyl carrier protein: malonate acyl carrier protein-SH transferase. Arch Microbiol 162:48-56 (1994) PMID:18251085
* Berg M et al. The acyl carrier protein of malonate decarboxylase of Malonomonas rubra contains 2'-(5"-phosphoribosyl)-3'-dephosphocoenzyme A as a prosthetic group. Biochemistry 35:4689-96 (1996) PMID:8664258
* Berg M et al. Sequence of a gene cluster from Malonomonas rubra encoding components of the malonate decarboxylase Na+ pump and evidence for their function. Eur J Biochem 245:103-15 (1997) PMID:9128730
* Micklefield J et al. Stereochemical course of malonate decarboxylase in Malonomonas rubra has biotin decarboxylation with retention. J Am Chem Soc 117:1153-1154 (1995)
* Kim YS. Malonate metabolism: biochemistry, molecular biology, physiology, and industrial application. J Biochem Mol Biol 35:443-51 (2002) PMID:12359084
* Dimroth P and Hilbi H. Enzymic and genetic basis for bacterial growth on malonate. Mol Microbiol 25:3-10 (1997) PMID:11902724
